MNXR120285: reaction in the MetaNetX namespace

Reaction: 3 diphosphate + an apicidin F-[acp] + 4 H(+) + 3 AMP = 9-N-methoxy-tryptophan + a D-pipecolyl-[acp] + L-2-aminooctanedioate + 3 ATP + L-phenylalanine
Mass and charge balanced.
EC numbers: 6.3.2

The same reaction in each source database:
- MetaCyc RXN-16675: a D-pipecolyl-[acp] + L-2-aminooctanedioate + 9-N-methoxy-tryptophan + L-phenylalanine + 3 ATP => an apicidin F-[acp] + 3 AMP + 3 diphosphate + 4 H+
- ModelSEED rxn42832: 3 ATP + L-Phenylalanine + L-2-aminooctanedioate + 9-N-methoxy-tryptophan + CPD-17983 = 3 PPi + 3 AMP + 6 H+ + CPD-17990
